MNXR164670: reaction in the MetaNetX namespace

Reaction: a holo-[spectinabilin polyketide synthase] (MNXM1089831) + malonyl-CoA (MNXM1106093) + 6 (S)-methylmalonyl-CoA (MNXM1107904) + 13 H(+) (MNXM1) + 6 NADPH (MNXM738702) + 4-nitrobenzoyl-CoA (MNXM746895) = 7 CO2 (MNXM13) + 6 NADP(+) (MNXM5) + 8 CoA (MNXM727276) + (2Z,4Z,8E,10E,12E,14E)-3,5-dihydroxy-2,4,8,10,12,14-hexamethyl-15-(4-nitrophenyl)pentadeca-2,4,8,10,12,14-hexaenoyl-[spectinabilin polyketide synthase] (MNXM743841) + 5 H2O (WATER)
Mass and charge balanced.
Compounds:
- a holo-[spectinabilin polyketide synthase] (MNXM1089831; metacycM:Spectinabilin-PKS), C14H25N3O8PS*2, charge -1, SMILES [*]N[C@@H](COP(=O)([O-])OCC(C)(C)[C@@H](O)C(=O)NCCC(=O)NCCS)C([*])=O
- malonyl-CoA (MNXM1106093; chebi:57384), C24H33N7O19P3S, charge -5, SMILES CC(C)(COP(=O)([O-])OP(=O)([O-])OC[C@H]1O[C@@H](N2C=NC3=C2N=CN=C3N)[C@H](O)[C@@H]1OP(=O)([O-])[O-])[C@@H](O)C(=O)NCCC(=O)NCCSC(=O)CC(=O)[O-]
- (S)-methylmalonyl-CoA (MNXM1107904; chebi:57327), C25H35N7O19P3S, charge -5, SMILES C[C@@H](C(=O)[O-])C(=O)SCCNC(=O)CCNC(=O)[C@H](O)C(C)(C)COP(=O)([O-])OP(=O)([O-])OC[C@H]1O[C@@H](N2C=NC3=C2N=CN=C3N)[C@H](O)[C@@H]1OP(=O)([O-])[O-]
- H(+) (MNXM1; mnx:PROTON), H, charge 1, SMILES [H+]
- NADPH (MNXM738702; chebi:57783), C21H26N7O17P3, charge -4, SMILES NC(=O)C1=CN([C@@H]2O[C@H](COP(=O)([O-])OP(=O)([O-])OC[C@H]3O[C@@H](N4C=NC5=C4N=CN=C5N)[C@H](OP(=O)([O-])[O-])[C@@H]3O)[C@@H](O)[C@H]2O)C=CC1
- 4-nitrobenzoyl-CoA (MNXM746895; chebi:142871), C28H35N8O19P3S, charge -4, SMILES CC(C)(COP(=O)([O-])OP(=O)([O-])OC[C@H]1O[C@@H](N2C=NC3=C2N=CN=C3N)[C@H](O)[C@@H]1OP(=O)([O-])[O-])[C@@H](O)C(=O)NCCC(=O)NCCSC(=O)C1=CC=C([N+](=O)[O-])C=C1
- CO2 (MNXM13; chebi:16526), CO2, charge 0, SMILES O=C=O
- NADP(+) (MNXM5; chebi:58349), C21H25N7O17P3, charge -3, SMILES NC(=O)C1=CC=C[N+]([C@@H]2O[C@H](COP(=O)([O-])OP(=O)([O-])OC[C@H]3O[C@@H](N4C=NC5=C4N=CN=C5N)[C@H](OP(=O)([O-])[O-])[C@@H]3O)[C@@H](O)[C@H]2O)=C1
- CoA (MNXM727276; chebi:57287), C21H32N7O16P3S, charge -4, SMILES CC(C)(COP(=O)([O-])OP(=O)([O-])OC[C@H]1O[C@@H](N2C=NC3=C2N=CN=C3N)[C@H](O)[C@@H]1OP(=O)([O-])[O-])[C@@H](O)C(=O)NCCC(=O)NCCS
- (2Z,4Z,8E,10E,12E,14E)-3,5-dihydroxy-2,4,8,10,12,14-hexamethyl-15-(4-nitrophenyl)pentadeca-2,4,8,10,12,14-hexaenoyl-[spectinabilin polyketide synthase] (MNXM743841; metacycM:CPD-21833), C41H56N4O13PS*2, charge -1, SMILES [*]N[C@@H](COP(=O)([O-])OCC(C)(C)[C@@H](O)C(=O)NCCC(=O)NCCSC(=O)/C(C)=C(O)/C(C)=C(\O)CC/C(C)=C/C(C)=C/C(C)=C/C(C)=C/C1=CC=C([N+](=O)[O-])C=C1)C([*])=O
- H2O (WATER; mnx:WATER), H2O, charge 0, SMILES [H]O[H]

The same reaction in each source database:
- MetaCyc RXN-20234: a holo-[spectinabilin polyketide synthase] + 4-nitrobenzoyl-CoA + 6 (S)-methylmalonyl-CoA + malonyl-CoA + 6 NADPH + 13 H+ => (2Z,4Z,8E,10E,12E,14E)-3,5-dihydroxy-2,4,8,10,12,14-hexamethyl-15-(4-nitrophenyl)pentadeca-2,4,8,10,12,14-hexaenoyl-[spectinabilin polyketide synthase] + 7 CO2 + 8 coenzyme A + 6 NADP+ + 5 H2O
